# IgG4 - Ig lambda 2 immunoglobulin complex, constant regions
Organism: Homo sapiens
Complex Portal accession: CPX-6951
Also called: IgG antibody complex
Assembly: Heterotetramer

Membrane-bound or secreted glycoprotein produced by B lymphocytes. In the recognition phase of humoral immunity, the membrane-bound immunoglobulins serve as receptors which, upon binding of a specific antigen, trigger the clonal expansion and differentiation of B lymphocytes into immunoglobulin-secreting plasma cells. Secreted immunoglobulins (also known as antibodies) mediate the effector phase of humoral immunity, which results in the elimination of bound antigens. IgG occurs predominantly in secreted form and is responsible for longlasting humoral immunity.

Properties: Immunoglobulins consist of two heavy (H) and two light (L) chain subunits. All subunits both contain extracellular constant and variable domains; the variable domains are omitted from this entry as they are unique to each B cell. The antigen binding site is formed by three regions of sequence variability (the complementarity determining regions, or CDRs) of one heavy chain pairing with the three CDRs of its associated light chain. The variable domains are assembled by a process called V-(D)-J rearrangement and can then be subjected to somatic hypermutations which, after exposure to antigen and selection, allow affinity maturation for a particular antigen. Thus, each immunoglobulin has two antigen binding sites with remarkable affinity for a specific antigen.

Gene Ontology: plasma membrane (GO:0005886); adaptive immune response (GO:0002250); antigen binding (GO:0003823); immunoglobulin receptor binding (GO:0034987); IgG immunoglobulin complex (GO:0071735); B cell receptor signaling pathway (GO:0050853); extracellular space (GO:0005615)

Components:
- IGHG4 (Immunoglobulin heavy constant gamma 4, UniProt P01861), 2 copies
- UniProt P0CG05, 2 copies

Reactome: R-HSA-182629
Evidence: biological system reconstruction evidence based on inference from background scientific knowledge used in manual assertion (ECO:0005547)
References: PMID 20176268